10-formyltetrahydropteroylglutamic acid
Homo sapiens, Comparative Toxicogenomics Database, MeSH C010161

Interactions in context:
- ALDH1L2 protein results in increased metabolism of 10-formyltetrahydropteroylglutamic acid (PMID 21238436)
